Rps29 (MGI:MGI:107681)
Organism: Mus musculus
Type: Gene Ontology causal activity model

Annotated activities:
- Rps29 acts causally upstream of or within translation [sequence orthology: PMID 8781548]
- Rps29 has structural constituent of ribosome [sequence orthology: PMID 8781548]
- Rps29 has zinc ion binding [sequence orthology: PMID 8781548]
Other statements:
- Rps29 (part of cytosolic small ribosomal subunit) [sequence orthology: PMID 8781548]